A compound

Properties
Formula: C23H38O
Exact mass: 330.2923
Mol weight: 330.55

This compound is Geranylgeranylacetone.
KEGG compound C13297
Also called: Teprenone

Comment
Same as: D01827

Cross-references
CAS: 6809-52-5
PubChem: 586041
ChEBI: 31649
NIKKAJI: J24.196B
